Organism: Homo sapiens
Source: CollecTRI2
Regulator class: candidate transcription cofactor
Content: signed links from curated resources and from text mining of abstracts (ExTRI2); counts in brackets are statements of an increase or a decrease

Activated targets (1):
- DHX16 (DEAH-box helicase 16): ExTRI2; PMID 33635934

Repressed targets (1):
- IFNB1 (interferon beta 1): ExTRI2; PMID 25716322

Targets with no sign in the literature, given a positive sign by the database's default rules (1):
- DHX8 (DEAH-box helicase 8): ExTRI2; PMID 12754203

Regulator: MOV10L1 (Mov10 like RNA helicase 1)
